# CPCCOEt
Type: synthetic organic

Targets:
1. mGlu1 receptor [Grm1] (allosteric modulator, negative; pKi 5.3; rat; PMID 12695537)
2. mGlu1 receptor [Grm1] (allosteric modulator, negative; pEC50 5.3; rat; PMID 11961143)
3. mGlu1 receptor [GRM1] (allosteric modulator, negative, selective; pIC50 5.2-5.8; human; PMID 10051528)
4. mGlu5 receptor [Grm5] (allosteric modulator, neutral; pKB 4.9; rat; PMID 29514854)